Dual specificity mitogen-activated protein kinase kinase 4 and Phosphate (Dual specificity mitogen-activated protein kinase kinase 4, MAP2K4, UniProt P45985)

Organism: Homo sapiens
Cofactors: Phosphate
EC: 2.7.12.2

Regulation
TGF-beta-activated kinase 1 and MAP3K7-binding protein 2 activates (+) Dual specificity mitogen-activated protein kinase kinase 4 and Phosphate
Dual specificity mitogen-activated protein kinase kinase 4 and Phosphate activates (+) Mitogen-activated protein kinase 8
Mitogen-activated protein kinase kinase kinase 1 without Magnesium activates (+) Dual specificity mitogen-activated protein kinase kinase 4 and Phosphate
Dual specificity mitogen-activated protein kinase kinase 4 and Phosphate activates (+) Mitogen-activated protein kinase 8 with Phosphate
[Mitogen-activated protein kinase kinase kinase 7:TAB Complex] activates (+) Dual specificity mitogen-activated protein kinase kinase 4 and Phosphate
Dual specificity mitogen-activated protein kinase kinase 4 and Phosphate activates (+) Mitogen-activated protein kinase 8 without Magnesium

Function
Dual specificity protein kinase which acts as an essential component of the MAP kinase signal transduction pathway. Essential component of the stress-activated protein kinase/c-Jun N-terminal kinase (SAP/JNK) signaling pathway. With MAP2K7/MKK7, is the one of the only known kinase to directly activate the stress-activated protein kinase/c-Jun N-terminal kinases MAPK8/JNK1, MAPK9/JNK2 and MAPK10/JNK3. MAP2K4/MKK4 and MAP2K7/MKK7 both activate the JNKs by phosphorylation, but they differ in their preference for the phosphorylation site in the Thr-Pro-Tyr motif. MAP2K4 shows preference for phosphorylation of the Tyr residue and MAP2K7/MKK7 for the Thr residue. The phosphorylation of the Thr residue by MAP2K7/MKK7 seems to be the prerequisite for JNK activation at least in response to proinflammatory cytokines, while other stimuli activate both MAP2K4/MKK4 and MAP2K7/MKK7 which synergistically phosphorylate JNKs. MAP2K4 is required for maintaining peripheral lymphoid homeostasis. The MKK/JNK signaling pathway is also involved in mitochondrial death signaling pathway, including the release cytochrome c, leading to apoptosis. Whereas MAP2K7/MKK7 exclusively activates JNKs, MAP2K4/MKK4 additionally activates the p38 MAPKs MAPK11, MAPK12, MAPK13 and MAPK14.